MNXR169260: reaction in the MetaNetX namespace

Reaction: reduced [NADPH--hemoprotein reductase] + 8-hydroxy-(5Z,9E,11Z,14Z)-eicosatetraenoate + O2 = oxidized [NADPH--hemoprotein reductase] + 8,20-dihydroxy-(5Z,9E,11Z,14Z)-eicosatetraenoate + H2O
Not balanced or not checked.

The same reaction in each source database:
- Rhea 48660: 8-hydroxy-(5Z,9E,11Z,14Z)-eicosatetraenoate + reduced [NADPH--hemoprotein reductase] + O2 = 8,20-dihydroxy-(5Z,9E,11Z,14Z)-eicosatetraenoate + oxidized [NADPH--hemoprotein reductase] + H2O + H(+)
